Signaling by NOTCH (SBML model, repository jeszyman/biotools) (part 3 of 6)

The Notch Signaling Pathway (NSP) is a highly conserved pathway for cell-cell communication. NSP is involved in the regulation of cellular differentiation, proliferation, and specification. For example, it is utilised by continually renewing adult tissues such as blood, skin, and gut epithelium not only to maintain stem cells in a proliferative, pluripotent, and undifferentiated state but also to direct the cellular progeny to adopt different developmental cell fates. Analogously, it is used during embryonic development to create fine-grained patterns of differentiated cells, notably during neurogenesis where the NSP controls patches such as that of the vertebrate inner ear where individual hair cells are surrounded by supporting cells.This process is known as lateral inhibition: a molecular mechanism whereby individual cells within a field are stochastically selected to adopt particular cell fates and the NSP inhibits their direct neighbours from doing the same. The NSP has been adopted by several other biological systems for binary cell fate choice. In addition, the NSP is also used during vertebrate segmentation to divide the growing embryo into regular blocks called somites which eventually form the vertebrae. The core of this process relies on regular pulses of Notch signaling generated from a molecular oscillator in the presomatic mesoderm.The Notch receptor is synthesized in the rough endoplasmic reticulum as a single polypeptide precursor. Newly synthesized Notch receptor is proteolytically cleaved in the trans-golgi network, creating a heterodimeric mature receptor comprising of non-covalently associated extracellular and transmembrane subunits. This assembly travels to the cell surface ready to interact with specific ligands. Following ligand activation and further proteolytic cleavage, an intracellular domain is released and translocates to the nucleus where it regulates gene expression.

- IK1 [nucleoplasm] [nucleoplasm]: symbol species_9017118. Derived from a Reactome EntityWithAccessionedSequence. This is a protein
- IK1:PTCRA gene [nucleoplasm] [nucleoplasm]: symbol species_9017116. Derived from a Reactome Complex. Here is Reactomes nested structure for this complex: (ENSG00000171611, Q13422-1). Reactome uses a nested structure for complexes, which cannot be fully represented in SBML Level 3 Version 1 core
- PBX1 gene [nucleoplasm] [nucleoplasm]: symbol species_9021403. Derived from a Reactome EntityWithAccessionedSequence. This is a protein
- PBX1 [nucleoplasm] [nucleoplasm]: symbol species_453045. Derived from a Reactome EntityWithAccessionedSequence. This is a protein
- NOTCH3 coactivator complex:PBX1 gene [nucleoplasm] [nucleoplasm]: symbol species_9021411. Derived from a Reactome Complex. Here is Reactomes nested structure for this complex: (ENSG00000185630, Q06330, Q8IZL2, Q92585, Q96JK9, Q9UM47). Reactome uses a nested structure for complexes, which cannot be fully represented in SBML Level 3 Version 1 core
- WWC1 [cytosol] [cytosol]: symbol species_2038400. Derived from a Reactome EntityWithAccessionedSequence. This is a protein
- PTCRA [plasma membrane] [plasma membrane]: symbol species_9016879. Derived from a Reactome EntityWithAccessionedSequence. This is a protein
- NOTCH3 coactivator complex:PTCRA gene [nucleoplasm] [nucleoplasm]: symbol species_9016914. Derived from a Reactome Complex. Here is Reactomes nested structure for this complex: (ENSG00000171611, Q06330, Q8IZL2, Q92585, Q96JK9, Q9UM47). Reactome uses a nested structure for complexes, which cannot be fully represented in SBML Level 3 Version 1 core
- NOTCH3 coactivator complex:HES1 gene [nucleoplasm] [nucleoplasm]: symbol species_9013653. Derived from a Reactome Complex. Here is Reactomes nested structure for this complex: (Q06330, Q8IZL2, Q92585, Q96JK9, Q9UM47, ENSG00000114315). Reactome uses a nested structure for complexes, which cannot be fully represented in SBML Level 3 Version 1 core
- p-Y701-STAT1 dimer:HEY1 gene [nucleoplasm] [nucleoplasm]: symbol species_9021333. Derived from a Reactome Complex. Here is Reactomes nested structure for this complex: (2xP42224, ENSG00000164683). Reactome uses a nested structure for complexes, which cannot be fully represented in SBML Level 3 Version 1 core
- HEYL Gene [nucleoplasm] [nucleoplasm]: symbol species_4396348. Derived from a Reactome EntityWithAccessionedSequence. This is a protein
- HEYL [nucleoplasm] [nucleoplasm]: symbol species_1606748. Derived from a Reactome EntityWithAccessionedSequence. This is a protein
- NOTCH3 coactivator complex:HEYL gene [nucleoplasm] [nucleoplasm]: symbol species_9017405. Derived from a Reactome Complex. Here is Reactomes nested structure for this complex: (Q06330, Q8IZL2, Q92585, Q96JK9, Q9UM47, ENSG00000163909). Reactome uses a nested structure for complexes, which cannot be fully represented in SBML Level 3 Version 1 core
- NOTCH2 [plasma membrane] [plasma membrane]: symbol species_157005. Derived from a Reactome Complex. Here is Reactomes nested structure for this complex: (Q04721). Reactome uses a nested structure for complexes, which cannot be fully represented in SBML Level 3 Version 1 core
- CNTN1:NOTCH2 [plasma membrane] [plasma membrane]: symbol species_2220817. Derived from a Reactome Complex. Here is Reactomes nested structure for this complex: (Q12860, Q04721). Reactome uses a nested structure for complexes, which cannot be fully represented in SBML Level 3 Version 1 core
- JAG2:NOTCH2 [plasma membrane] [plasma membrane]: symbol species_1980059. Derived from a Reactome Complex. Here is Reactomes nested structure for this complex: (Q9Y219, Q04721). Reactome uses a nested structure for complexes, which cannot be fully represented in SBML Level 3 Version 1 core
- NOTCH2/Fringe-modified NOTCH2 [plasma membrane] [plasma membrane]: symbol species_2168114. Derived from a Reactome DefinedSet. This is a list of alternative entities, any of which can perform the given function
- JAG1:NOTCH2 [plasma membrane] [plasma membrane]: symbol species_1980058. Derived from a Reactome Complex. Here is Reactomes nested structure for this complex: (Q04721, P78504). Reactome uses a nested structure for complexes, which cannot be fully represented in SBML Level 3 Version 1 core
- NICD2 [cytosol] [cytosol]: symbol species_157642. Derived from a Reactome EntityWithAccessionedSequence. This is a protein
- NEXT2 [plasma membrane] [plasma membrane]: symbol species_157225. Derived from a Reactome EntityWithAccessionedSequence. This is a protein
- NOTCH2(1666-1696) [plasma membrane] [plasma membrane]: symbol species_157628. Derived from a Reactome EntityWithAccessionedSequence. This is a protein
- MDK [extracellular region] [extracellular region]: symbol species_2974753. Derived from a Reactome Complex. Here is Reactomes nested structure for this complex: (2xP21741). Reactome uses a nested structure for complexes, which cannot be fully represented in SBML Level 3 Version 1 core
- MDK:NOTCH2 [plasma membrane] [plasma membrane]: symbol species_2974762. Derived from a Reactome Complex. Here is Reactomes nested structure for this complex: (2xP21741, Q04721). Reactome uses a nested structure for complexes, which cannot be fully represented in SBML Level 3 Version 1 core
- DLL4:NOTCH2 [plasma membrane] [plasma membrane]: symbol species_1980053. Derived from a Reactome Complex. Here is Reactomes nested structure for this complex: (Q9NR61, Q04721). Reactome uses a nested structure for complexes, which cannot be fully represented in SBML Level 3 Version 1 core
- DLL/JAG:NOTCH2 [plasma membrane] [plasma membrane]: symbol species_157637. Derived from a Reactome DefinedSet. This is a list of alternative entities, any of which can perform the given function
- Ub-DLL/JAG:NOTCH2 [plasma membrane] [plasma membrane]: symbol species_2172171. Derived from a Reactome Complex. Here is Reactomes nested structure for this complex: (Q04721, P78504, Q9Y219, Q9NR61, O00548, P0CG48, P0CG47, P62987, P62979). Reactome uses a nested structure for complexes, which cannot be fully represented in SBML Level 3 Version 1 core
- DLL1:NOTCH2 [plasma membrane] [plasma membrane]: symbol species_1980050. Derived from a Reactome Complex. Here is Reactomes nested structure for this complex: (O00548, Q04721). Reactome uses a nested structure for complexes, which cannot be fully represented in SBML Level 3 Version 1 core
- NOTCH2 fragment:DLL/JAG [plasma membrane] [plasma membrane]: symbol species_157630. Derived from a Reactome Complex. Here is Reactomes nested structure for this complex: (Q04721, Q9Y219, O00548, Q9NR61, P78504, P0CG48, P0CG47, P62987, P62979). Reactome uses a nested structure for complexes, which cannot be fully represented in SBML Level 3 Version 1 core
- NICD2 [nucleoplasm] [nucleoplasm]: symbol species_157942. Derived from a Reactome EntityWithAccessionedSequence. This is a protein
- NOTCH2 Coactivator Complex [nucleoplasm] [nucleoplasm]: symbol species_2127289. Derived from a Reactome Complex. Here is Reactomes nested structure for this complex: (Q06330, Q04721, Q8IZL2, Q92585, Q96JK9). Reactome uses a nested structure for complexes, which cannot be fully represented in SBML Level 3 Version 1 core
- NOTCH2 Coactivator Complex:HES1 gene [nucleoplasm] [nucleoplasm]: symbol species_2976712. Derived from a Reactome Complex. Here is Reactomes nested structure for this complex: (Q06330, Q04721, Q8IZL2, Q92585, Q96JK9, ENSG00000114315). Reactome uses a nested structure for complexes, which cannot be fully represented in SBML Level 3 Version 1 core
- FCER2 gene [nucleoplasm] [nucleoplasm]: symbol species_2127282. Derived from a Reactome EntityWithAccessionedSequence. This is a protein
- FCER2(1-321) [plasma membrane] [plasma membrane]: symbol species_2127280. Derived from a Reactome EntityWithAccessionedSequence. This is a protein
- NOTCH2 Coactivator Complex:FCER2 gene [nucleoplasm] [nucleoplasm]: symbol species_2976740. Derived from a Reactome Complex. Here is Reactomes nested structure for this complex: (ENSG00000104921, Q06330, Q04721, Q8IZL2, Q92585, Q96JK9). Reactome uses a nested structure for complexes, which cannot be fully represented in SBML Level 3 Version 1 core
- GZMB Gene [nucleoplasm] [nucleoplasm]: symbol species_2976052. Derived from a Reactome EntityWithAccessionedSequence. This is a protein
- GZMB [cytosol] [cytosol]: symbol species_55915. Derived from a Reactome EntityWithAccessionedSequence. This is a protein
- NOTCH2 coactivator complex:p-S133-CREB1:EP300:GZMB Gene [nucleoplasm] [nucleoplasm]: symbol species_2976561. Derived from a Reactome Complex. Here is Reactomes nested structure for this complex: (2xP16220, Q09472, ENSG00000100453, Q06330, Q04721, Q8IZL2, Q92585, Q96JK9). Reactome uses a nested structure for complexes, which cannot be fully represented in SBML Level 3 Version 1 core
- NOTCH2 Coactivator Complex:HES5 gene [nucleoplasm] [nucleoplasm]: symbol species_2976724. Derived from a Reactome Complex. Here is Reactomes nested structure for this complex: (ENSG00000197921, Q06330, Q04721, Q8IZL2, Q92585, Q96JK9). Reactome uses a nested structure for complexes, which cannot be fully represented in SBML Level 3 Version 1 core
- p-S133-CREB1 homodimer [nucleoplasm] [nucleoplasm]: symbol species_111911. Derived from a Reactome Complex. Here is Reactomes nested structure for this complex: (2xP16220). Reactome uses a nested structure for complexes, which cannot be fully represented in SBML Level 3 Version 1 core

Reactions
1. Ubiquitination of NOTCH1 by ITCH in the absence of ligand: Ub [cytosol] [cytosol] + NOTCH1:NUMB:ITCH [plasma membrane] [plasma membrane] => Ub-NOTCH1:NUMB:ITCH [plasma membrane] [plasma membrane]
   catalyst: NOTCH1:NUMB:ITCH [plasma membrane] [plasma membrane]
   EC 6.3.2.19
   ITCH, recruited to NOTCH1 indirectly through association with NUMB, ubiquitinates NOTCH1 and targets it for degradation.
2. NOTCH1 associates with negative regulators NUMB and ITCH: NUMB [plasma membrane] [plasma membrane] + ITCH [cytosol] [cytosol] + NOTCH1 [plasma membrane] [plasma membrane] => NOTCH1:NUMB:ITCH [plasma membrane] [plasma membrane]
   Genetic studies in Drosophila have identified Numb as an inhibitor of Notch signaling during development of the peripheral and central nervous systems as well as muscle cell differentiation. Both Drosophila and mammalian Numb are asymmetrically localized in dividing precursor cells, ensuring that cells adopt distinct cell fates through suppression of Notch signaling in one daughter cell (Rhyu et al. 1994). NUMB recruits E3 ubiquitin ligase ITCH (AIP4) to NOTCH1 and promotes sorting of NOTCH1 through late endosomes for degradation (McGill et al. 2009).
3. NOTCH1 binds DLK1: DLK1 [plasma membrane] [plasma membrane] + NOTCH1 [plasma membrane] [plasma membrane] => NOTCH1:DLK1 [plasma membrane] [plasma membrane]
   DLK1 is a Delta-like transmembrane protein with six extracellular EGF repeats and a short intracellular tail. DLK1 is encoded by a paternally imprinted gene and, based on mouse studies, is implicated in many developmental processes, such as adipogenesis, hematopoiesis, differentiation of adrenal gland and other neuroendocrine cells, as well as development of the central nervous system. Mice lacking Dlk1 exhibit growth retardation and obesity. Based on studies done in mice and flies, NOTCH1 and DLK1 interact to form a complex, most likely in cis, which results in the inhibition of NOTCH1 signaling by preventing NOTCH1 interaction with DLL and JAG ligands (Baladron et al. 2005, Bray et al. 2008). Besides its inhibitory role, DLK1 may function as a coactivator for NOTCH receptors. DLK1 posses
4. NOTCH1 binds DLL1: NOTCH1/Fringe-modified NOTCH1 [plasma membrane] [plasma membrane] + DLL1 [plasma membrane] [plasma membrane] => DLL1:NOTCH1 [plasma membrane] [plasma membrane]
   The NOTCH1 receptor is activated by binding Delta-like 1 ligand (DLL1), presented on the plasma membrane of a neighboring cell (Jarriault et al. 1998). EGF repeat 12 (EGF12) in the extracellular domain of NOTCH1 appears to be particularly important for interaction of NOTCH1 with DLL1 (Cordle et al. 2008). The affinity of NOTCH1 for DLL1 is increased when NOTCH1 is glycosylated by fringe enzymes (Yang et al 2005).
5. ITCH ubiquitinates DTX: DTX:ITCH [cytosol] [cytosol] + Ub [cytosol] [cytosol] => Ub-DTX:ITCH [cytosol] [cytosol]
   catalyst: DTX:ITCH [cytosol] [cytosol]
   EC 6.3.2.19
   ITCH ubiquitinates DTX, targeting it for degradation.
6. NOTCH1 binds DLL4: NOTCH1/Fringe-modified NOTCH1 [plasma membrane] [plasma membrane] + DLL4 [plasma membrane] [plasma membrane] => DLL4:NOTCH1 [plasma membrane] [plasma membrane]
   NOTCH1 is activated by DLL4 ligand expressed on a neighboring cell. The interaction of NOTCH1 and DLL4 is enhanced when NOTCH1 is glycosylated by fringe-enzymes. Based on mouse studies, activation of NOTCH1 by DLL4 may be important in angiogenesis (Benedito et al. 2009). DLL4 may also be involved in T-cell development. Mouse Dll4 is expressed on thymic epithelial cells and its interaction with Notch1 expressed on hematopoietic progenitors is necessary for T-cell lineage commitment (Koch et al. 2008, Hozumi et al. 2008).
7. NOTCH1 binds DLL/JAG ligand in cis: DLL/JAG [plasma membrane] [plasma membrane] + NOTCH1 [plasma membrane] [plasma membrane] => NOTCH1:DLL/JAG [plasma membrane] [plasma membrane]
   Binding of NOTCH1 to DLL/JAG ligands expressed in the same cells (in cis) blocks NOTCH1 activation by DLL/JAG ligands expressed on neighboring cells (in trans). Cis-inhibiton of NOTCH signaling can amplify small differences in NOTCH and DLL/JAG levels between neighboring cells.
8. Ubiquitination of DLL/JAG ligands upon binding to NOTCH1: Ub [cytosol] [cytosol] + DLL/JAG:NOTCH1 [plasma membrane] [plasma membrane] => Ub-DLL/JAG:NOTCH1 [plasma membrane] [plasma membrane]
   catalyst: MIB/NEURL [cytosol] [cytosol]
   EC 6.3.2.19
   NOTCH ligands DLL1, DLL4, JAG1 and JAG2 undergo ubiquitination and endocytosis after binding NOTCH1 in trans. In Drosophila, ubiquitination of Delta and Serrate ligands is performed by either Mindbomb or Neuralized ubiquitin ligase. In mammals, there are two Mindbomb homologues, MIB1 and MIB2 and two Neuralized homologues, NEURL (also known as NEUR1) and NEURL1B (also known as NEUR2). Although both Mib1 and Mib2 ubiquitinate Delta (Koo et al. 2005), only Mib1 was shown to be essential for normal development in mice, with Mib1 deficient mice exhibiting typical Notch deficiency phenotypes (Koo et al. 2007). This could be due to different expression patterns of Mib1 and Mib2. While Mib1 is abundantly expressed in embryos and adult tissues, Mib2 expression is limited to adult tissues only (Koo
9. NOTCH1 binds JAG1: JAG1 [plasma membrane] [plasma membrane] + NOTCH1 [plasma membrane] [plasma membrane] => JAG1:NOTCH1 [plasma membrane] [plasma membrane]
   NOTCH1 is activated by JAG1 ligand expressed on a neighboring cell. Based on mouse studies, activation of NOTCH1 by JAG1 may be important in angiogenesis (Benedito et al. 2009). In addition, human JAG1 was shown to inhibit granulocytic differentiation of 32D mouse myeloid progenitors expressing Notch1 (Li et al. 1998).
10. NOTCH1 binds DNER: NOTCH1:DTX [plasma membrane] [plasma membrane] + DNER [plasma membrane] [plasma membrane] => DNER:NOTCH1:DTX [plasma membrane] [plasma membrane]
   DNER is a transmembrane protein specifically expressed in dendrites and cell bodies of postmitotic neurons. DNER has ten extracellular EGF repeats highly homologous to EGF repeats of Notch and Delta proteins, but does not contain a typical DSL domain. DNER binds NOTCH1 and this interaction involves the first and second EGF repeat of DNER. Activation of NOTCH1 signaling by DNER requires the presence of deltex (DTX1, DTX2 and/or DTX4). The interaction of DNER and NOTCH may be playing an important role in the development of the central nervous system by influencing the differentiation of astrocytes, based on mouse studies.
11. Cleavage of CNTN1:NOTCH1 complex releases NICD1: CNTN1:NOTCH1:DTX [plasma membrane] [plasma membrane] => NICD1:DTX [cytosol] [cytosol]
   stimulator: gamma-secretase complex [plasma membrane] [plasma membrane]
   Binding of NOTCH1 to CNTN1 (contactin-1) is followed by gamma-secretase mediated cleavage of NOTCH1 at the S3 cleavage site and accumulation of NICD1 in the nucleus. Cleavage of NOTCH1 by ADAM10/17 at the S2 cleavage site, which should precede the S3 cleavage by gamma-secretase, has not been studied in the context of NOTCH1 activation by CNTN1. NOTCH activation by CNTN1 is deltex-dependent, but the exact mechanism for action of the NOTCH:DTX complex has not yet been elucidated.
12. NOTCH1 binds JAG2: JAG2 [plasma membrane] [plasma membrane] + NOTCH1 [plasma membrane] [plasma membrane] => JAG2:NOTCH1 [plasma membrane] [plasma membrane]
   NOTCH1 is activated by JAG2 ligand expressed on a neighboring cell. When the mouse myoblast cell line C2C12 expressing exogenous human NOTCH1 is grown with NIH3T3 cells expressing exogenous human JAG2, myogenic differentiation is inhibited and a NOTCH1 polypeptide that corresponds to the NOTCH intracellular domain appears (Luo et al. 1997).
13. Contactin-1 (CNTN1) binds NOTCH1: NOTCH1:DTX [plasma membrane] [plasma membrane] + CNTN1 [plasma membrane] [plasma membrane] => CNTN1:NOTCH1:DTX [plasma membrane] [plasma membrane]
   Contactin-1 (CNTN1) is composed of six Ig domains followed by four FNIII repeats and is anchored to the membrane via a glycosyl-phosphatidylinositol (GPI) tail. It is expressed transiently during CNS and PNS development both as GPI-anchored and soluble forms. CNTN1 is a physiological ligand of NOTCH, shown to bind and activate NOTCH1 and NOTCH2 in trans. The activation of NOTCH signaling by CNTN1 is Deltex (DTX)-dependent and promotes oligodendrocyte maturation and myelination.
14. Cleavage of DNER:NOTCH1 complex releases NICD1: DNER:NOTCH1:DTX [plasma membrane] [plasma membrane] => NICD1:DTX [cytosol] [cytosol]
   stimulator: gamma-secretase complex [plasma membrane] [plasma membrane]
   Binding of DNER to NOTCH1 induces gamma-secretase dependent cleavage of NOTCH1 at the S3 cleavage site and releases NOTCH1 intracellular domain into the cytosol. Cleavage of NOTCH1 at the S2 cleavage site by ADAM10/17, which should precede cleavage at the S3 site, has not been studied in the context of DNER-mediated NOTCH1 activation.
15. NEXT1 is cleaved to produce NICD1: NEXT1 [plasma membrane] [plasma membrane] => NOTCH1(1721-1753) [plasma membrane] [plasma membrane] + NICD1 [cytosol] [cytosol]
   catalyst: gamma-secretase complex [plasma membrane] [plasma membrane]
   EC 3.4.23
   NEXT1 fragment of NOTCH1 is further cleaved at S3 by the presenilin-1 (PSEN1) containing gamma-secretase complex, which releases the intracellular domain NICD1 into the cytosol (Schroeter et al. 1998, De Strooper et al. 1999, Huppert et al. 2000, Fortini et al. 2002). PIN1, a prolyl isomerase, was recently found to bind phosphorylated Ser/Thr-Pro motifs in the cytoplasmic domain of NOTCH1 and potentiate NEXT1 cleavage by gamma-secretase. This generates a positive loop in NOTCH1 signaling since PIN1 is a transcriptional target of NICD1 (Rustighi et al. 2009).
16. ARRB mediates NOTCH1 ubiquitination: Ub [cytosol] [cytosol] + NOTCH1:DTX:ARRB [plasma membrane] [plasma membrane] => Ub-NOTCH1:DTX:ARRB [plasma membrane] [plasma membrane]
   catalyst: Ubiquitin ligase [cytosol] [cytosol]
   EC 6.3.2.19
   Ubiquitination of NOTCH1 mediated by DTX-recruited beta-arrestins (ARRB) has not been directly studied in mammals. Non-visual beta arrestins ARRB1 and ARRB2 are known to facilitate ubiquitination and downregulation of GPCRs and IGF1R.
17. DTX recruits beta-arrestin (ARRB) to NOTCH: ARRB [cytosol] [cytosol] + NOTCH1:DTX [plasma membrane] [plasma membrane] => NOTCH1:DTX:ARRB [plasma membrane] [plasma membrane]
   Formation of a complex involving NOTCH, Deltex (DTX) and non-visual beta-arrestin (ARRB) has not been directly studied in mammalian cells. The mammalian non-visual beta-arrestins ARRB1 and ARRB2 play a major role in desensitization and endocytosis of G-protein-coupled receptors (GPCRs), and their interaction with GPCRs involves N-terminal beta-arrestin sequences that are homologous to the Deltex-binding N-terminus of Drosophila Kurtz (Mukherjee et al. 2005). Shrub, a core component of the ESCRT-III complex, was recently identified as an important modulator of non-visual beta-arrestin-mediated downregulation of Notch in Drosophila (Hori et al. 2011).
18. DTX binds NOTCH1: DTX [cytosol] [cytosol] + NOTCH1 [plasma membrane] [plasma membrane] => NOTCH1:DTX [plasma membrane] [plasma membrane]
   Deltex (DTX) protein family in mammals includes four proteins: DTX1, DTX2, DTX3 and DTX4. Human DTX1 interacts with cdc10/ankyrin repeats of the intracellular domain of NOTCH1 and NOTCH2, similar to the interaction of Drosophila deltex and notch proteins (Matsuno et al. 1998). Studies on mouse deltex proteins showed that the N-terminal region of Dtx1, homologous to the Drosophila deltex domain I, is necessary and sufficient to bind the ankyrin repeats of Notch. Besides Dtx1, this Notch-interacting region is conserved in Dtx2 and Dtx4. Dtx3 lacks most of the N-terminal sequence homologous to Drosophila deltex domain I and cannot bind ankyrin repeats of mouse Notch1, while Dtx1, Dtx2 and Dtx4 bind to it strongly. Dtx3 also has a different class of RING finger domain than the other three delt
19. NICD1 traffics to nucleus: NICD1 [cytosol] [cytosol] => NICD1 [nucleoplasm] [nucleoplasm]
   Cytosolic NICD1 translocates to the nucleus.
20. ITCH binds DTX: DTX [cytosol] [cytosol] + ITCH [cytosol] [cytosol] => DTX:ITCH [cytosol] [cytosol]
   Genetic studies in Drosophila identified deltex as a positive regulator of Notch signaling, while the Drosophila homologue of ITCH (AIP4) was identified as a negative regulator of Notch signaling and named suppressor of deltex. ITCH and DTX1 interact and form a complex, as determined by co-immunoprecipitaion experiments in human embryonic kidney cell line HEK293 in which tagged recombinant human DTX1 and ITCH were expressed. It is not known whether this complex involves other proteins, but its formation is NOTCH-independent. Both DTX1 and ITCH are ubiquitin ligases. DTX1 is a RING-type ubiquitin ligase, while ITCH is a HECT-type ubiquitin ligase. The ubiquitin ligase activity of either protein is not needed for the formation of the DTX1:ITCH complex, and the inactive ITCH mutant co-immunop
21. Complex of NOTCH1 with its ligand is cleaved to produce NEXT1: Ub-DLL/JAG:NOTCH1 [plasma membrane] [plasma membrane] => Ub-DLL/JAG:NOTCH1 fragment [plasma membrane] [plasma membrane] + NEXT1 [plasma membrane] [plasma membrane]
   catalyst: ADAM10/17:Zn2+ [plasma membrane] [plasma membrane]
   Ligand binding induces a conformational change in NOTCH1, probably through mechanical stretching of NOTCH1 triggered by endocytosis of the ligand attached to the receptor. This conformational change exposes the S2 site in the extracellular region of NOTCH1 and results in cleavage of NOTCH1 by ADAM10 metalloprotease, the mammalian homolog of Kuzbanian (Pan and Rubin, 1997), generating the membrane-anchored NOTCH1 fragment NEXT1.This model is supported by the crystal structure of human NOTCH2 negative regulatory region, showing that NOTCH adopts an autoinhibited conformation where extensive interdomain interactions within the negative regulatory region bury S2. A substantial conformational movement, triggered by ligand binding in trans, is needed to expose S2 (Gordon et al. 2007). After S2 c
22. NOTCH1 stimulates HEY transcription: HEY Genes [nucleoplasm] [nucleoplasm] => HEY [nucleoplasm] [nucleoplasm]
   stimulator: NOTCH1 Coactivator Complex:HEY Genes [nucleoplasm] [nucleoplasm]
   RBPJ binding sites in the promoters of HEY1, HEY2 and HEYL genes are conserved between humans and mice (Maier and Gessler 2000), and expression of human NICD1 was directly shown to activate transcription from human HEY2 and HEYL promoters (Arnett et al. 2010). Based on the evolutionary conservation of RBPJ sites and the existing findings from human and mouse studies, NOTCH1 is expected to directly stimulate transcription of HEY1, HEY2 and HEYL (Fischer et al. 2004, Leimeister et al. 2000).
23. NOTCH1 Coactivator Complex binds promoters of HEY genes: HEY Genes [nucleoplasm] [nucleoplasm] + NOTCH1 Coactivator Complex [nucleoplasm] [nucleoplasm] => NOTCH1 Coactivator Complex:HEY Genes [nucleoplasm] [nucleoplasm]
   RBPJ binding sites in the promoters of HEY1, HEY2 and HEYL genes are conserved between humans and mice (Maier and Gessler 2000), and human NICD1 was directly shown to bind human HEY2 and HEYL promoters (Arnett et al. 2010).
24. NOTCH1 stimulates MYC transcription: MYC gene [nucleoplasm] [nucleoplasm] => MYC [nucleoplasm] [nucleoplasm]
   stimulator: NOTCH1 Coactivator Complex:MYC Gene [nucleoplasm] [nucleoplasm]
   Binding of the NOTH1 Coactivator Complex to the MYC promoter stimulates MYC transcription (Palomero et al. 2006).